MNXR170294: reaction in the MetaNetX namespace

Reaction: 1,2-dihexadecanoyl-sn-glycero-3-phosphocholine (MNXM32122) + 1,2-diheptanoyl-sn-glycero-3-phosphocholine (MNXM70746) = 1-hexadecanoyl-2-heptanoyl-sn-glycero-3-phosphocholine (MNXM745441) + 1-heptanoyl-2-hexadecanoyl-sn-glycero-3-phosphocholine (MNXM745442)
Mass and charge balanced.
Compounds:
- 1,2-dihexadecanoyl-sn-glycero-3-phosphocholine (MNXM32122; chebi:72999), C40H80NO8P, charge 0, SMILES CCCCCCCCCCCCCCCC(=O)OC[C@H](COP(=O)([O-])OCC[N+](C)(C)C)OC(=O)CCCCCCCCCCCCCCC
- 1,2-diheptanoyl-sn-glycero-3-phosphocholine (MNXM70746; chebi:138195), C22H44NO8P, charge 0, SMILES CCCCCCC(=O)OC[C@H](COP(=O)([O-])OCC[N+](C)(C)C)OC(=O)CCCCCC
- 1-hexadecanoyl-2-heptanoyl-sn-glycero-3-phosphocholine (MNXM745441; chebi:138199), C31H62NO8P, charge 0, SMILES CCCCCCCCCCCCCCCC(=O)OC[C@H](COP(=O)([O-])OCC[N+](C)(C)C)OC(=O)CCCCCC
- 1-heptanoyl-2-hexadecanoyl-sn-glycero-3-phosphocholine (MNXM745442; chebi:138200), C31H62NO8P, charge 0, SMILES CCCCCCCCCCCCCCCC(=O)O[C@H](COC(=O)CCCCCC)COP(=O)([O-])OCC[N+](C)(C)C

The same reaction in each source database:
- Rhea 54488: 1,2-diheptanoyl-sn-glycero-3-phosphocholine + 1,2-dihexadecanoyl-sn-glycero-3-phosphocholine = 1-hexadecanoyl-2-heptanoyl-sn-glycero-3-phosphocholine + 1-heptanoyl-2-hexadecanoyl-sn-glycero-3-phosphocholine
